The proposed monolignol biosynthetic pathway
Monolignol Pathway 4-Coumaric Acid:Coenzyme A Ligases in Populus. trichocarpa: Novel Specificity, Metabolic Regulation, and Simulation of Coenzyme A Ligation Fluxes. Hsi-Chuan Chen, et al. Plant Physiol. 2013 Mar;161(3):1501-1516. PMC3585612, F1

The proposed monolignol biosynthetic pathway. The principal pathways for the biosynthesis of monolignols 4-coumaryl, coniferyl, and sinapyl alcohols are highlighted in gray. The first step in the pathway involves the deamination of Phe to cinnamic acid by phenylalanine ammonia-lyase (PAL). A multiple protein complex (C4H-C3H) consists of cinnamic acid 4-hydroxylase (C4H) and 4-coumarate 3-hydroxylase (C3H) hydroxylate cinnamic acid at the ring 4 position to 4-coumaric acid and subsequently at the ring-3 position of 4-coumaric acid to caffeic acid (). 4CL then activates the hydroxycinnamic acids to their corresponding CoA thioesters. The C4H-C3H protein complex, in conjunction with 4-hydroxycinnamoyl-CoA:quinate shikimate 4-hydroxycinnamoyltransferase (HCT), hydroxylate 4-coumaroyl-CoA, at the 3 position to caffeoyl-CoA. Caffeoyl-CoA O-methyltransferase (CCoAOMT), coniferyl aldehyde 5-hydroxylase (CAld5H), and 5-hydroxyconiferaldehyde O-methyltransferase (AldOMT) modify the phenolic ring at the 3 and 5 positions through a series of hydroxylation and methoxylation reactions. Cinnamoyl-CoA reductase (CCR) and cinnamyl alcohol dehydrogenase (CAD) reduce the phenolic intermediates to monolignols.
